MNXR147111: alpha-D-glucose-1-phosphate:alpha-D-glucose-1-phosphate 4-alpha-D-glucosyltransferase

Reaction: D-maltose (MNXM1106000) + 2 phosphate (MNXM9) = 2 alpha-D-glucose 1-phosphate (MNXM1364214)
Not balanced or not checked.
Compounds:
- D-maltose (MNXM1106000; chebi:17306), C12H22O11, charge 0, SMILES OC[C@H]1O[C@H](O[C@H]2[C@H](O)[C@@H](O)C(O)O[C@@H]2CO)[C@H](O)[C@@H](O)[C@@H]1O
- phosphate (MNXM9; chebi:43474), HO4P, charge -2, SMILES [H]OP(=O)([O-])[O-]
- alpha-D-glucose 1-phosphate (MNXM1364214; chebi:58601), C6H11O9P, charge -2, SMILES O=P([O-])([O-])O[C@H]1O[C@H](CO)[C@@H](O)[C@H](O)[C@H]1O
EC numbers: 2.4.1.139 (maltose synthase)

The same reaction in each source database:
- KEGG R06061 (alpha-D-glucose-1-phosphate:alpha-D-glucose-1-phosphate 4-alpha-D-glucosyltransferase): 2 D-Glucose 1-phosphate <=> Maltose + 2 Orthophosphate
